TBC1D22B (Homo sapiens): relations recorded in Comparative Toxicogenomics Database
This database curates links between chemicals and genes. Its gene-to-gene pairs are inferred by rule, often only because both genes are linked to the same chemical, so the cited papers may not show a direct effect.

TBC1D22B has its expression controlled by INS [PMID 28628672]; PPARA [PMID 19710929].
TBC1D22B is affected by 3-isobutyl-1-methyl-7H-xanthine [PMID 28628672]; FR900359 [PMID 37730182]; N(alpha)-methyl-L-tryptophan [PMID 31054353]; benzo[a]pyrene [PMID 27901495, 32234424]; bisphenol A [PMID 28628672]; bisphenol F [PMID 28628672]; cadmium atom [PMID 35301059]; caffeine [PMID 35688186]; cisplatin [PMID 27392435]; cyclosporin A [PMID 25562108]; cylindrospermopsin [PMID 24921660]; dexamethasone [PMID 28628672]; indometacin [PMID 28628672]; paracetamol [PMID 22230336]; pirinixic acid [PMID 19710929]; sunitinib [PMID 31533062].